Organism: Rattus norvegicus

Ligands in cell-cell communication lists:
Agrn (Agrin): listed by ConnectomeDB2025; inferred from the human pair; PMID 11865065
Col18a1: listed by ConnectomeDB2025; inferred from the human pair; PMID 11865065
Gpc4: listed by ConnectomeDB2025; PMID 29934346
Lrfn4 (Leucine-rich repeat and fibronectin type-III domain-containing protein 4): listed by ConnectomeDB2025; inferred from the human pair; PMID 26321637
Lrfn5 (Leucine-rich repeat and fibronectin type-III domain-containing protein 5): listed by ConnectomeDB2025; inferred from the human pair; PMID 27225731
Lrrc4b (Leucine-rich repeat-containing protein 4B): listed by ConnectomeDB2025; PMID 20139422, 23345436, 29934346
Lrrtm4 (Leucine-rich repeat transmembrane neuronal protein 4): listed by ConnectomeDB2025; PMID 25624497
Ntrk3 (NT-3 growth factor receptor): listed by ConnectomeDB2025; inferred from the human pair; PMID 21262467
Omg: listed by ConnectomeDB2025; inferred from the human pair; PMID 36178190
Slitrk1: listed by ConnectomeDB2025; PMID 23345436, 29934346
Slitrk2: listed by ConnectomeDB2025; inferred from the human pair; PMID 23345436
Slitrk3: listed by ConnectomeDB2025; inferred from the human pair; PMID 23345436
Slitrk6: listed by ConnectomeDB2025; PMID 29934346

Receptor: Ptprs
Protein name: Receptor-type tyrosine-protein phosphatase S